tumor necrosis factor-mediated signaling pathway via grnd-egr (D.mel)
GO-CAM causal activity model. Organism: Drosophila melanogaster.

Steps, upstream to downstream:
1. receptor ligand activity, enabled by egr [biological aspect of ancestor: GO_REF:0000033]
   occurs in: extracellular region [PMID 27076079]
   part of: tumor necrosis factor-mediated signaling pathway [PMID 12065414]
   directly positively regulates (+) step 2 (grnd tumor necrosis factor receptor activity) [author statement supported by traceable reference: PMID 32117973]
2. tumor necrosis factor receptor activity, enabled by grnd [direct assay: PMID 25874673]
   occurs in: plasma membrane [PMID 25874673]
   part of: tumor necrosis factor-mediated signaling pathway [PMID 25874673]
   directly positively regulates (+) step 3 (Traf6 tumor necrosis factor receptor superfamily binding) [author statement supported by traceable reference: PMID 24981286]
3. tumor necrosis factor receptor superfamily binding, enabled by Traf6 [direct assay: PMID 25874673]
   occurs in: cytoplasm [GO_REF:0000024]
   part of: tumor necrosis factor-mediated signaling pathway [PMID 25874673]
   directly positively regulates (+) step 5 (Tab2 signaling adaptor activity) [author statement supported by traceable reference: PMID 24981286]; step 4 (msn JUN kinase kinase kinase kinase activity) [author statement supported by traceable reference: PMID 24981286]
4. JUN kinase kinase kinase kinase activity, enabled by msn [author statement supported by traceable reference: PMID 12231351]
   input: Tak1 [PMID 24981286]
   occurs in: cytosol [PMID 31160382]
   part of: tumor necrosis factor-mediated signaling pathway [PMID 12176339]
   directly positively regulates (+) step 6 (Tak1 JUN kinase kinase kinase activity) [author statement supported by traceable reference: PMID 24981286]
5. signaling adaptor activity, enabled by Tab2 [direct assay: FB:FBrf0190722, PMID 16079232]
   input: Traf6 [PMID 16079232]; Tak1 [PMID 16079232]
   part of: tumor necrosis factor-mediated signaling pathway [PMID 20933214]
   directly positively regulates (+) step 6 (Tak1 JUN kinase kinase kinase activity) [mutant phenotype: PMID 16079232]
6. JUN kinase kinase kinase activity, enabled by Tak1 [mutant phenotype: PMID 14519762]
   input: hep
   occurs in: cytoplasm [PMID 24429281]
   part of: tumor necrosis factor-mediated signaling pathway [PMID 20933214]
   directly positively regulates (+) step 7 (hep JUN kinase kinase activity) [genetic interaction: PMID 12065414]
7. JUN kinase kinase activity, enabled by hep [direct assay: PMID 8946915]
   input: bsk
   part of: tumor necrosis factor-mediated signaling pathway [PMID 16079232]
   directly positively regulates (+) step 8 (bsk JUN kinase activity) [direct assay: PMID 8946915]
8. JUN kinase activity, enabled by bsk [direct assay: PMID 8946915]
   occurs in: cytoplasm [GO_REF:0000033]
   part of: tumor necrosis factor-mediated signaling pathway [PMID 12065414]

Gene products: Tab2, Tak1, Traf6, bsk, egr, grnd, hep, msn